4-amino-4-deoxy-beta-L-arabinose-lipid A biosynthesis in Escherichia coli O45:K1 (strain S88 / ExPEC)

Class: Lipopolysaccharide metabolism

Member: Undecaprenyl phosphate-alpha-4-amino-4-deoxy-L-arabinose arabinosyl transferase, gene arnT (ECS88_2407), UniProt B7MG24, EC 2.4.2.43
  4-amino-4-deoxy-alpha-L-arabinopyranosyl di-trans,octa-cis-undecaprenyl phosphate + lipid IVA = lipid IIA + di-trans,octa-cis-undecaprenyl phosphate.
  Location: Cell inner membrane; Multi-pass membrane protein
  Evidence for the pathway: by sequence model
